Transcription factor: DEFB4A (defensin beta 4A)
Species: Homo sapiens
Database: OmniPath curated transcription factor targets

Targets, with the resources that list them (1):
- FOS (Fos proto-oncogene, AP-1 transcription factor subunit): KEGG
